Text mining of the figure suggests these Homo sapiens genes: SMURF1, MAVS, TBK1, IRF3

Caption: Schematic diagrams illustrating how EAV negatively regulates RLR pathway activation by degrading MAVS. Virus infection results in activation of the RLR pathway and production of type I IFN. To escape this host innate immunity, the EAV RNA helicase nsp10 recruits two E3 ubiquitin ligases, Smurf1 and MARCH5, to degrade MAVS. These ligases catalyze K48-linked polyubiquitination, leading to proteasome-dependent degradation of MAVS. These processes lead to the inhibition of the RLR signaling pathway and downregulation of IFN-β
Paper: Equine arteritis virus Nsp10 promotes MAVS proteasomal degradation via E3 ligases Smurf1/MARCH5. Bingqian Zhou, et al. J Virol. 2026 Jun;100(6). PMC13288486, F11
Pathway figure: Schematic diagrams illustrating how EAV negatively regulates RLR pathway activation by degrading MAVS
